Pathway figure: Mitochondrial cell death encompasses apoptosis and necrosis
Paper: Mitochondrial quality control as a therapeutic target in cardiovascular disease: Mechanistic insights and future directions. Miao Zhang, et al. J Transl Int Med. 2025 Jun 20;13(3). PMC12392085, F5
Automatic matches of the figure's words to Homo sapiens gene names (unchecked): BAX, RIPK3, MLKL

Caption: Mitochondrial cell death encompasses apoptosis and necrosis. Apoptosis is regulated by OMM permeabilization, mitochondrial membrane potential reduction, BAX activation, and caspase-9. Necrosis is triggered by RIPK3-MLKL-CAMKII pathway activation and mPTP opening. Subsequently, dysfunction of the mitochondrial electron transport chain and termination of the TCA cycle lead to ATP depletion, cytosolic swelling, and membrane rupture. OMM: outer mitochondrial membrane; RIPK3: receptor-interacting protein kinase 3; MLKL: mixed lineage kinase domain-like protein; mPTP: mitochondrial permeability transition pore; CaMKII: Ca2+-calmodulin-dependent protein kinase II; TCA: tricarboxylic acid; ATP: adenosine 5’-triphosphate
